MNXR183358: L-tyrosyl-tRNATyr:L-tyrosyl-tRNATyr tyrosyltransferase (cyclizing)

Reaction: cyclo(L-tyrosyl-L-tyrosyl) + 2 a tRNATyr = 2 L-Tyrosyl-tRNA(Tyr)
Not balanced or not checked.
Compounds:
- cyclo(L-tyrosyl-L-tyrosyl) (MNXM104162; chebi:65063), C18H18N2O4, charge 0, SMILES O=C1N[C@@H](CC2=CC=C(O)C=C2)C(=O)N[C@H]1CC1=CC=C(O)C=C1
- a tRNATyr (MNXM90668; metacycM:TYR-tRNAs), C28H34N11O21P3*, charge -3, SMILES [*]OP(=O)([O-])OC[C@H]1O[C@@H](N2C=CC(N)=NC2=O)[C@H](O)[C@@H]1OP(=O)([O-])OC[C@H]1O[C@@H](N2C=CC(N)=NC2=O)[C@H](O)[C@@H]1OP(=O)([O-])OC[C@H]1O[C@@H](N2C=NC3=C(N)N=CN=C32)[C@H](O)[C@@H]1O
- L-Tyrosyl-tRNA(Tyr) (MNXM741216; seedM:cpd12194)
EC numbers: 2.3.2.21 (cyclo(L-tyrosyl-L-tyrosyl) synthase)

The same reaction in each source database:
- ModelSEED rxn40166 (L-tyrosyl-tRNATyr:L-tyrosyl-tRNATyr tyrosyltransferase (cyclizing)): 2 L-Tyrosyl-tRNA(Tyr) = 2 tRNA(Tyr) + Cyclo(L-tyrosyl-L-tyrosyl)
